# Deethylatrazine
KEGG compound C06559

[Properties]
Formula: C6H10ClN5
Exact mass: 187.0625
Mol weight: 187.63

[Reactions]
2 Atrazine + Oxygen <=> 2 Deethylatrazine + 2 Acetaldehyde (R05565, EC 1.14.15.-)
2 Deethylatrazine + Oxygen <=> 2 Deisopropyldeethylatrazine + 2 Acetone (R05568, EC 1.14.15.-)

[Pathways]
Atrazine degradation (map00791)
Microbial metabolism in diverse environments (map01120)

[Cross-references]
CAS: 6190-65-4
PubChem: 8788
ChEBI: 28212
NIKKAJI: J285.118K
